Functional roles, each with the reactions it catalyses.

Acetaldehyde dehydrogenase (acetylating) (EC 1.2.1.10)
  NAD + CoA + Acetaldehyde <=> NADH + Acetyl-CoA + H+ (rxn00171)
Pyruvate formate-lyase (EC 2.3.1.54)
  Acetyl-CoA + Formate <=> CoA + Pyruvate (rxn00157)
  CoA + 2-Oxobutyrate <=> Formate + Propionyl-CoA (rxn04794)
3-hydroxybutyryl-CoA dehydrogenase (EC 1.1.1.157)
  NADP + (S)-3-Hydroxybutyryl-CoA <=> NADPH + H+ + Acetoacetyl-CoA (rxn01452)
Acetyl-CoA acetyltransferase (EC 2.3.1.9)
  2 Acetyl-CoA <=> CoA + Acetoacetyl-CoA (rxn00178)
  Acetyl-CoA + Butyryl-CoA <=> CoA + 3-Oxohexanoyl-CoA (rxn00874)
Enoyl-CoA hydratase (EC 4.2.1.17)
  (S)-3-Hydroxybutyryl-CoA <=> H2O + Crotonyl-CoA (rxn02167)
  3-Hydroxypropanoyl-CoA <=> H2O + Acrylyl-CoA (rxn02181)
  (S)-3-Hydroxydodecanoyl-CoA <=> H2O + (2E)-Dodecenoyl-CoA (rxn02911)
  2-methyl-3-hydroxy-butyryl-CoA <=> H2O + Tiglyl-CoA (rxn02934)
  H2O + Methacrylyl-CoA <=> (S)-3-Hydroxyisobutyryl-CoA (rxn02949)
  (S)-3-Hydroxyhexadecanoyl-CoA <=> H2O + (2E)-Hexadecenoyl-CoA (rxn03240)
  (S)-3-Hydroxytetradecanoyl-CoA <=> H2O + (2E)-Tetradecenoyl-CoA (rxn03241)
  (S)-Hydroxydecanoyl-CoA <=> H2O + (2E)-Decenoyl-CoA (rxn03245)
  (S)-Hydroxyoctanoyl-CoA <=> H2O + (2E)-Octenoyl-CoA (rxn03247)
Acyl-CoA dehydrogenase, short-chain specific (EC 1.3.99.2)
  NADH + H+ + Crotonyl-CoA => NAD + Butyryl-CoA (rxn00868)
  O2 + 2 2-Methylbutyryl-CoA => 2 H2O + 2 Tiglyl-CoA (rxn02268)
  NADH + H+ + (2E)-Hexadecenoyl-CoA => NAD + Palmitoyl-CoA (rxn05732)
  NADH + H+ + (2E)-Hexenoyl-CoA => NAD + Hexanoyl-CoA (rxn10010)
  NADH + H+ + (2E)-Octenoyl-CoA => NAD + Octanoyl-CoA (rxn10011)
  NADH + H+ + (2E)-Decenoyl-CoA => NAD + Decanoyl-CoA (rxn10012)
  NADH + H+ + (2E)-Dodecenoyl-CoA => NAD + Lauroyl-CoA (rxn10013)
  NADH + H+ + (2E)-Tetradecenoyl-CoA => NAD + Myristoyl-CoA (rxn10014)
NADH-dependent butanol dehydrogenase A (EC 1.1.1.-)
  NADH + H+ + Butanal <=> NAD + n-Butanol (rxn02527)
NADH-dependent butanol dehydrogenase B (EC 1.1.1.-)
  NADH + H+ + Butanal <=> NAD + n-Butanol (rxn02527)

Name of this SEED subsystem: Butanol Biosynthesis
Class: Carbohydrates > Fermentation